References for The Lipase Atg15 (Atg15) Family (TC 8.A.178)

Hirata, E., K. Shirai, T. Kawaoka, K. Sato, F. Kodama, and K. Suzuki. (2021). Atg15 in consists of two functionally distinct domains. Mol. Biol. Cell 32: 645-663.